Pathway figure: Scheme of the Beta-carotene synthesis pathway in engineered Y
Paper: Promoting the Synthesis of Precursor Substances by Overexpressing Hexokinase (Hxk) and Hydroxymethylglutaryl-CoA Synthase (Erg13) to Elevate β-Carotene Production in Engineered Yarrowia lipolytica. Shan Qiang, et al. Front Microbiol. 2020;11:1346. PMC7316989, F1

Caption: Scheme of the β-carotene synthesis pathway in engineered Y. lipolytica. G6P, Glucose 6-phosphate; FDP, Fructose 1,6-bisphosphate; DHAP, Dihydroxyacetone phosphate; G3P, Glyceraldehyde 3-phosphate; PYR, Pyruvate; TCA, Tricarboxylic acid cycle; Ac-CoA, Acetyl coenzyme A; Ac-ac-CoA, Acetyl-acetyl coenzyme A; HMG-CoA, 3-hydroxy-3-methylglutaryl-CoA; IPP, Isopentenyl pyrophosphate; DMAPP, Dimethylallyl pyrophosphate; FPP, Farnesyl pyrophosphate; GGPP, Geranylgeranyl pyrophosphate.
